4-Hydroxyacetophenone: biotransformation pathway (enviPath, EAWAG-BBD)

One of the aerobic strategies used by microorganisms to degrade ketones is to perform the Baeyer-Villiger oxidation to form an ester, which can then be readily hydrolyzed. The metabolism of cyclic and aliphatic ketones, for example, the biodegradation of cyclohexanone ([http://www.ncbi.nlm.nih.gov/pubmed/1261|Donoghue et al., 1975]) and 2-tridecanone ([http://www.ncbi.nlm.nih.gov/pubmed/925012|Britton et al., 1977]), has been reported. In addition, the degradation of aryl ketones, such as 4-hydroxyacetophenone ([http://www.ncbi.nlm.nih.gov/pubmed/11073896|Tanner et al., 2000]), can also proceed by formation of an ester by the action of a Baeyer-Villiger type of monooxygenase.

Transformation steps:
1. 4-Hydroxyacetophenone (CC(=O)C1=CC=C(C=C1)O) => 4-Hydroxyphenyl acetate (CC(=O)OC1=CC=C(C=C1)O); rule bt0423-3824 SMIRKS [#6:4]([H])([H])([H])-[#6:1](=[O:5])-[c:2]1[c:6]([H])[c:7]([H])[c:8](-[$([O]([H])),$([N]([H])([H])),$([#6;H3]),$(F),$(Cl),$(S([O-])(=O)=O),$([N+](-[O-])=O),$([H]),$(O-[#6;H3]):9])[c:10]([H])[c:11]([H])1>>[#6:4]([H])([H])([H])-[#6:1](=[O:5])-[#8]-[c:2]1[c:6]([H])[c:7]([H])[c:8](-[$([O]([H])),$([N]([H])([H])),$([#6;H3]),$(F),$(Cl),$(S([O-])(=O)=O),$([N+](-[O-])=O),$([H]),$(O-[#6;H3]):9])[c:10]([H])[c:11]([H])1
2. 4-Hydroxyphenyl acetate (CC(=O)OC1=CC=C(C=C1)O) => Hydroquinone (C1=C(C=CC(=C1)O)O); rule bt0024-2218 SMIRKS [#6:2]-[#8:1]-[#6:6](-[#1,#6:3])=[O:7]>>[H][#8]-[#6:2].[#8-:1]-[#6:6](-[#1,#6:3])=[O:7]